SCHENGEN receptor module drives localized ROS production and lignification in plant roots
SCHENGEN receptor module drives localized ROS production and lignification in plant roots. Satoshi Fujita, et al. EMBO J. 2020 May 4;39(9):e103894. PMC7196915, F7

A, B(A) Schematic of the spatially restricted activation of ROS production at the plasma membrane after CIF stimulation (B) Comparison of the components of the cytoplasmic/nuclear signaling cascades induced by the flg22 bacterial pattern peptide (left) and the CIF peptides (right). Note that all of the signaling components in the two pathways belong to the same gene families, with the exception of the transcription factors. Components for which there is currently no direct experimental evidence are marked in gray, as are arrows indicating activation events that have not yet been experimentally established.

Automatic matches of the figure's words to Homo sapiens gene names (unchecked): BAK1
